A compound

## Properties
* Formula: C12H15NO10PS
* Exact mass: 396.0154
* Mol weight: 396.29

## Reactions
* [Protein]-S-[5-carboxy-1-(5-O-phosphono-beta-D-ribofuranosyl)pyridin-1-ium-3-carbonyl]-L-cysteine <=> [Protein]-dehydroalanine + this compound (R12061, EC 4.4.1.37)
* [Protein]-L-cysteine + Pyridinium-3,5-biscarboxylic acid mononucleotide + ATP <=> [Protein]-dehydroalanine + this compound + AMP + Diphosphate (R12062, EC 4.4.1.37)
* ATP + this compound <=> Diphosphate + 1-(5-O-Phospho-beta-D-ribofuranosyl)-5-(sulfanylcarbonyl)pyridin-1-ium-3-carbonyl adenylate (R12063, EC 4.4.1.37, 4.4.1.45)
* [Protein]-L-cysteine + this compound + ATP <=> [Protein]-dehydroalanine + Pyridinium-3,5-biscarboxylic acid mononucleotide + AMP + Diphosphate (R12066, EC 4.4.1.37)
* [Protein]-L-cysteine + Pyridinium-3,5-biscarboxylic acid mononucleotide + ATP + Reduced acceptor <=> [Protein]-L-cysteine + this compound + AMP + Diphosphate + Acceptor (R13530, EC 4.4.1.45)
* [Protein]-L-cysteine + 5-Carboxy-1-(5-O-phospho-beta-D-ribofuranosyl)pyridin-1-ium-3-carbonyl adenylate + Reduced acceptor <=> [Protein]-L-cysteine + this compound + AMP + Acceptor (R13531, EC 4.4.1.45)
* [Protein]-L-cysteine + this compound + ATP + Reduced acceptor <=> [Protein]-L-cysteine + Pyridinium-3,5-bisthiocarboxylate mononucleotide + AMP + Diphosphate + Acceptor (R13532, EC 4.4.1.45)

Name of this compound: Pyridinium-3-carboxy-5-thiocarboxylic acid mononucleotide
KEGG compound C21878
Also called: PCTMN; Pyridin-1-ium-3-carboxylate-5-thiocarboxylate mononucleotide
